# D-arabinose 5-phosphate isomerase 2 (Arabinose 5-phosphate isomerase, kdsD, UniProt P45395)

Organism: Escherichia coli K-12
EC: 5.3.1.13
Copies in the complex: 4

## Reactions catalysed
D-Ribulose 5-phosphate => D-Arabinose 5-phosphate

## Function
Involved in protein binding. Catalyzes the interconversion of D-arabinose 5-phosphate and D-ribulose 5-phosphate.